Receptor: SYP121
Organism: Arabidopsis thaliana
Protein name: Syntaxin-121

Ligands in cell-cell communication lists:
1. AT4G20830: listed by PlantPhoneDB; from STRING
2. EXPB3 (Expansin-B3): listed by PlantPhoneDB; from IntAct; from BIOGRID
3. PMEI1 (Pectinesterase inhibitor 1): listed by PlantPhoneDB; from STRING
4. SEC10: listed by PlantPhoneDB; from STRING
5. SEC15B (Exocyst complex component SEC15B): listed by PlantPhoneDB; from STRING
6. SYP61 (Syntaxin-61): listed by PlantPhoneDB; from STRING; from BIOGRID